# RnlAB toxin-antitoxin complex
Organism: Escherichia coli K-12
Complex Portal accession: CPX-4115
Also called: ChpBK-ChpBI complex

Type II toxin-antitoxin (TA) system formed by the toxin (rnlA), and the antitoxin (rnlB). TA systems act as effectors of dormancy and persistence, with the toxin causing growth arrest by interfering with a vital cellular process, such as transcription, translation or DNA replication, and the cognate antitoxin neutralizing the toxin activity during normal growth conditions. rnlA acts as an endoribonucleases able to cleave RNA in the absence of ribosomes, thus inhibiting protein synthesis. Binding of rnlB antitoxin inhibits rnlA endoribonuclease activity. Under conditions of stress the antitoxins are selectively degraded by cellular proteases such as Lon (P0A9M0) and ClpXP (CPX-3176), leaving the toxins to exert their effects which result in growth arrest and cell dormancy. Both the antitoxin and, in most cases, the TA complex bind the TA promoter to repress transcription, with TA complexes repressing transcription more efficiently than the antitoxins alone by increasing the co-operativity of antitoxin binding to operators.

Gene Ontology: cis-regulatory region sequence-specific DNA binding (GO:0000987); regulation of transcription, DNA-templated (GO:0006355); regulation of growth (GO:0040008); toxin-antitoxin complex (GO:0110001); sequence-specific DNA binding (GO:0043565); single-species biofilm formation (GO:0044010)

Components:
- rnlA (mRNA endoribonuclease toxin LS, UniProt P52129)
- rnlB (Antitoxin RnlB, UniProt P52130)

Evidence: physical interaction evidence used in manual assertion (ECO:0000353); intact:EBI-21405679
References: PMID 27409636, PMID 26991085, PMID 28420090